TLR3-mediated TICAM1-dependent programmed cell death

Organism: Homo sapiens
Source: Reactome R-HSA-9013957

Parent pathway: Toll Like Receptor 3 (TLR3) Cascade

TLR3 and TLR4 trigger TRIF(TICAM1)-dependent programmed cell death in various human and mouse cells (Kalai M et al. 2002; Han KJ et al. 2004; Kaiser WJ and Offermann MK 2005; Estornes Y et al. 2012; He S et al. 2011). Apoptosis is a prevalent form of programmed cell death and is mediated by the activation of a set of caspases. In addition to apoptosis, TLR3/TLR4 activation induces RIP3-dependent necroptosis. These two programmed cell-death pathways may suppress each other. When the caspase activity is impaired or inhibited, certain cell types switch the apoptotic death program to necroptosis in response to various stimuli (TNF, Fas, viral infection and other stress stimuli) (Kalai M et al. 2002; Weber A et al. 2010; Feoktistova M et al. 2011, Tenev et al 2011).
Evidence (PubMed): 22421964, 21737330, 21737329, 14739303, 12181749, 20019748, 15814722

Steps, following the curated links (steps without a link are placed after those that make their inputs):

1. TLR3-induced ripoptosome assembly
TRIF (also known as TICAM1) was repored to efficiently induce apoptosis when overexpressed in human HEK293T cells. TRIF-induced apoptosis occurred through activation of the FADD-caspase-8 axis (Kaiser WJ and Offermann MK 2005; Kalai M et al. 2002; Estornes Y et al. 2012). C-terminus of TRIF was shown to form complexes with both RIP1 and RIP3, and disruption of these interactions by mutating the RHIM eliminated the ability of TRIF to induce apoptosis (Kaiser WJ and Offermann MK 2005).
Prevention of RIP1 ubiquitination leads to a strong association of RIP1 and caspase-8 (Feoktistova M et al. 2011, Tenev et al. 2011).
viral dsRNA:TLR3:TRIF:RIP1 [endosome membrane] + 2 CASP8(1-479) [cytosol] + 2 FADD [cytosol] → activated TLR3:TRIF:RIP1:FADD:pro-caspase-8 [endosome membrane]
Where:
  viral dsRNA:TLR3:TRIF:RIP1 = complex of viral dsRNA:TLR3:TRIF, 2 RIPK1
  viral dsRNA:TLR3:TRIF = complex of 2 TICAM1, viral dsRNA :TLR3
  viral dsRNA :TLR3 = complex of TLR3 ligand, 2 TLR3
  TLR3 ligand = any of Rotavirus dsRNA, HSV1 dsRNA intermediate form, HCV dsRNA intermediate form, HBV dsRNA intermediate form, FLUAV dsRNA Stranded
  activated TLR3:TRIF:RIP1:FADD:pro-caspase-8 = complex of viral dsRNA:TLR3:TRIF, 2 RIPK1, 2 FADD, 2 CASP8(1-479)
Evidence (PubMed): 22421964, 21737330, 21737329, 14739303, 12181749, 12752666, 15814722
Follows, from another pathway: TRIF:activated TLR3/TLR4 complex recruits RIP1 (in IKK complex recruitment mediated by RIP1)
Followed by: step 2

2. Caspase-8 processing within TLR3 complex
TLR3 and TLR4 were shown to mediate apoptosis in various human cell lines in the FADD:caspasse-8-dependent manner (Kalai M et al. 2002; Kaiser WJ and Offermann MK 2005; Estornes Y et al. 2012). Caspase-8 zymogens (procaspase-8) are present in the cells as inactive monomers, containing a large N-terminal prodomain with two death effector domains (DED), and a C-terminal catalytic subunit composed of small and a large domains separated by a smaller linker region (Donepudi M et al. 2003; Keller N et al. 2009). Dimerization is required for caspase-8 activation (Donepudi M et al. 2003). The dimerization event occurs at the receptor signaling complex. Once dimerized, caspase-8 zymogen undergoes a series of autoproteolytic cleavage events at aspartic acid residues in their interdomain linker regions. A second cleavage event between the the N-terminal prodomain and the catalytic domain releases the active caspase from the activation complex into the cytosol. The resulting fully active enzyme is a homodimer of catalytic domains, where each domain is compsed of a large p18 and a small p10 subunit (Keller N et al. 2009; Oberst A et al. 2010).
activated TLR3:TRIF:RIP1:FADD:pro-caspase-8 [endosome membrane] → activated TLR3:TRIF:RIP1:FADD [endosome membrane] + active caspase-8 [cytosol]
Catalysed by: activated TLR3:TRIF:RIP1:FADD:pro-caspase-8 [endosome membrane], cysteine-type endopeptidase activity (active unit: CASP8(1-479)) (EC 3.4.22.-)
Where:
  activated TLR3:TRIF:RIP1:FADD = complex of viral dsRNA:TLR3:TRIF, 2 RIPK1, 2 FADD
  active caspase-8 = complex of 2 Caspase-8 dimer
  Caspase-8 dimer = complex of CASP8(385-479), CASP8(217-374)
Evidence (PubMed): 19278658, 22421964, 21737330, 20308068, 12181749, 15814722, 12620240
Leads on, in another pathway, to: CASP8 cleaves N4BP1 at D424, D490 (in Regulation of NF-kappa B signaling)

3. RIP3 binds TICAM1 within TLR3 complex to mediate necroptosis
TLR3 and TLR4 -directed programmed necrosis (necroptosis) is mediated by the TRIF-RIP3 pathway in mouse macrophages [He S e al 2011]. RIP3 was shown to be essential mediator in TLR3-induced necroptotic cell death in human epithelial cell lines. Knockdown of RIP3 in human keratinocyte HaCaT cells blocked TLR3-mediated necroptosis without affecting the apoptotic response. Moreover, overexpression of RIP3 in human epithelial carcinoma cell line HeLa led to increased caspase-independent TLR3-induced cell death in the absence of IAPs [Feoktistova M et al 2011]. In addition, in caspase-8- or FADD-deficient human Jurkat cells dsRNA induced programmed necrosis, instead of apoptosis [Kalai M et al 2002]. Thus, when caspase-dependent apoptosis is inhibited or absent, the alternative RIP3-mediated programmed cell death is induced.
TRIF:activated TLR3 [endosome membrane] + 4 RIPK3 [cytosol] → RIP3:TICAM1:activated TLR3 [endosome membrane]
Where:
  TRIF:activated TLR3 = any of viral dsRNA:TLR3:TRIF, viral dsRNA:TLR3:TRIF:RIP1
  RIP3:TICAM1:activated TLR3 = any of viral dsRNA:TLR3:TICAM1:RIPK3, RIP3:RIP1:TRIF:activated TLR3
  viral dsRNA:TLR3:TICAM1:RIPK3 = complex of 2 RIPK3, viral dsRNA:TLR3:TRIF
  RIP3:RIP1:TRIF:activated TLR3 = complex of viral dsRNA:TLR3:TRIF:RIP1, 2 RIPK3
Evidence (PubMed): 22123964, 21737330, 12181749, 15814722

Genes (6): CASP8, FADD, RIPK1, RIPK3, TICAM1, TLR3